Text mining of the figure suggests these Homo sapiens genes: GLS, CS, MYB

Caption: a Constructed flavonoid homeostasis network of activation and feedback regulation mechanisms in mulberry fruits. MYBA-bHLH3-TTG1 regulates anthocyanin biosynthesis, and TT2L1/TT2L2-bHLH3/GL3-TTG1 regulate the biosynthesis of PAs. bHLH3 is the key component of the regulatory network and participates in the regulation of most structural genes. All these MBW complexes activate the expression of MYB4, and then, MYB4 inhibits the biosynthesis of anthocyanins and PAs in a competitive manner to prevent plants from producing excessive anthocyanins and PAs. MYBF regulates flavonol biosynthesis without any partner. An unknown activator may determine bHLH3 expression. b Altered pigmentation in mulberry fruits caused by differences in bHLH3 expression. In HG2 (purple fruits), flavonoid biosynthesis is controlled in an orderly manner by regulators in this regulatory network. In BYW (white fruits) and CS (yellow fruits), abnormal expression of bHLH3 disrupts this dynamic equilibrium mechanism: MYB4 cannot be effectively activated by bHLH3, causing the feedback regulation mechanism to fail during fruit pigmentation, and the MBW complexes dependent on bHLH3 cannot effectively activate their target genes, thereby reducing flavonoid accumulation. A decrease in DFR expression causes carbon flux to the upstream branch, resulting in higher proportions of flavonols in CS and BYW than in HG2. Because of the low expression of MYBF and the high expression of FNS in CS, blockage of the anthocyanin and flavonol pathways diverts carbon flow to the upstream flavone pathway, resulting in the highest flavone content in CS
Paper: Abnormal expression of bHLH3 disrupts a flavonoid homeostasis network, causing differences in pigment composition among mulberry fruits. Han Li, et al. Hortic Res. 2020;7:83. PMC7261776, F8
Pathway figure: Abnormal expression of bHLH3 disrupts a flavonoid homeostasis network, causing differences in pigment composition among mulberry fruits
